Pathway or functional system: Urea cycle
Species: Bacteria and Archaea
Database: COG database 2024

Orthologous groups:
- SpeB: Arginase/agmatinase family enzyme (COG0010; category amino acid transport and metabolism; PDB 1CEV)
- AraD: 5-methylthioribulose/5-deoxyribulose/Fuculose 1-phosphate aldolase (methionine salvage, sugar degradation) (COG0235; category amino acid transport and metabolism, carbohydrate transport and metabolism; PMID 13890280, 31950558; PDB 1FUA)
- SfcA: Malic enzyme (COG0281; category energy production and conversion; PDB 1DO8)
- PspE: Rhodanese-related sulfurtransferase (COG0607; category inorganic ion transport and metabolism; PDB 1TQ1)
- Ald: Alanine dehydrogenase (includes sporulation protein SpoVN) (COG0686; category amino acid transport and metabolism; PDB 2EEZ)
- PycA: Pyruvate carboxylase (COG1038; category energy production and conversion; PDB 5VYW)
- Ppc: Phosphoenolpyruvate carboxylase (COG2352; category energy production and conversion; PDB 1FIY)
- OadA1: Pyruvate/oxaloacetate carboxyltransferase (COG5016; category energy production and conversion; PMID 18681940; PDB 2NX9)
